Regulator: CD27 (CD27 molecule)
Species: Homo sapiens
Database: CollecTRI2
Regulator class: other regulator or complex
Content: signed links from curated resources and from text mining of abstracts (ExTRI2); counts in brackets are statements of an increase or a decrease

Activated targets (2):
- BCL2 (BCL2 apoptosis regulator): SIGNOR (2 up, 0 down); PMID 12324477
- BCL2L1 (BCL2 like 1): SIGNOR (2 up, 0 down); PMID 12324477

Repressed targets (1):
- BIK (BCL2 interacting killer): SIGNOR (0 up, 3 down); PMID 12324477
